Pathway: CTP biosynthesis via de novo pathway
Organism: Wolbachia sp. subsp. Brugia malayi (strain TRS)

Class: Pyrimidine metabolism

Sub-pathway: UDP from UMP (UMPK route)
Step 1 of 1: Uridylate kinase, gene pyrH (Wbm0806), UniProt Q5GRI0, EC 2.7.4.22
  UMP + ATP = UDP + ADP [RHEA:24400]
  Regulation: Inhibited by UTP.
  Location: Cytoplasm
  Evidence for the pathway: by sequence model

Sub-pathway: CTP from UDP
Step 2 of 2: CTP synthase, gene pyrG (Wbm0169), UniProt Q5GTB4, EC 6.3.4.2
  UTP + L-glutamine + ATP + H2O = CTP + L-glutamate + ADP + phosphate + 2 H(+) [RHEA:26426]
  L-glutamine + H2O = L-glutamate + NH4(+) [RHEA:15889]
  UTP + NH4(+) + ATP = CTP + ADP + phosphate + 2 H(+) [RHEA:16597]
  Regulation: Allosterically activated by GTP, when glutamine is the substrate; GTP has no effect on the reaction when ammonia is the substrate. The allosteric effector GTP functions by stabilizing the protein conformation that binds the tetrahedral intermediate(s) formed during glutamine hydrolysis. Inhibited by the product CTP, via allosteric rather than competitive inhibition.
  Evidence for the pathway: by sequence model
